Coenzyme A biosynthesis in Wolinella succinogenes (strain ATCC 29543 / DSM 1740 / CCUG 13145 / JCM 31913 / LMG 7466 / NCTC 11488 / FDC 602W) (Vibrio succinogenes)

Class: Cofactor biosynthesis

Sub-pathway: CoA from (R)-pantothenate
Step 1 of 5: Type III pantothenate kinase, gene coaX (WS0803), UniProt Q7MS38, EC 2.7.1.33
  (R)-pantothenate + ATP = (R)-4'-phosphopantothenate + ADP + H(+) [RHEA:16373]
  Cofactors: NH4(+), K(+)
  Location: Cytoplasm
  Evidence for the pathway: by sequence model
Step 4 of 5: Phosphopantetheine adenylyltransferase, gene coaD (WS0612), UniProt Q7M9X2, EC 2.7.7.3
  (R)-4'-phosphopantetheine + ATP + H(+) = 3'-dephospho-CoA + diphosphate [RHEA:19801]
  Cofactors: Mg(2+)
  Location: Cytoplasm
  Function: Reversibly transfers an adenylyl group from ATP to 4'-phosphopantetheine, yielding dephospho-CoA (dPCoA) and pyrophosphate.
  Evidence for the pathway: by sequence model
Step 5 of 5: Dephospho-CoA kinase, gene coaE (WS2149), UniProt Q7M7Q5, EC 2.7.1.24
  3'-dephospho-CoA + ATP = ADP + CoA + H(+) [RHEA:18245]
  Location: Cytoplasm
  Function: Catalyzes the phosphorylation of the 3'-hydroxyl group of dephosphocoenzyme A to form coenzyme A.
  Evidence for the pathway: by sequence model
